Pathway figure: Interaction networks of As sensitivity in yeast
Paper: Comparative Functional Genomic Analysis Identifies Distinct and Overlapping Sets of Genes Required for Resistance to Monomethylarsonous Acid (MMAIII) and Arsenite (AsIII) in Yeast. William J. Jo, et al. Toxicol Sci. 2009 Oct;111(2):424-436. PMC2742584, F7
Automatic matches of the figure's words to Homo sapiens gene names (unchecked): RPA4, RP34, RFC3, RFC5, RFC2, MRE11, RFC4, WDHD1, RAD50

Caption: Interaction networks of As sensitivity in yeast. (A) Requirement of genes from the sulfur metabolic pathway for growth in the presence of MMAIII. The transcription factor genes MET28 and MET32, and several of their target genes involved in sulfur uptake and methionine metabolism are essential for growth after 15g of exposure to 150μM (IC20) of MMAIII. The node size is directly proportional to its connectivity to other genes in the network, which were omitted for clarity purposes. Only the interactions between MET32 and MET28 with target genes are shown. From the genes shown, YCR087W, CSM1, MAL33, MET32, and STP1 were also essential in AsIII. (B) Network of As-responsive genes involved in DNA DSB repair. Genes identified as essential in at least one of the arsenical treatments are shown in green nodes. The homologous genes in humans (if any) are shown in red font next to the yeast gene. MRX interacts with the Atm-homolog Tel1p via Xrs2p, an interaction that is conserved in humans and is supportive of its important role in DNA repair.
